MNXR194964: reaction in the MetaNetX namespace

Reaction: Peptide + phosphate = Phosphopeptide + H2O
Not balanced or not checked.
Compounds:
- Peptide (MNXM1104003; sabiorkM:2562), C4H6N2O3*2, charge 0, SMILES [*]C(N)C(=O)NC([*])C(=O)O
- phosphate (MNXM9; chebi:43474), HO4P, charge -2, SMILES [H]OP(=O)([O-])[O-]
- Phosphopeptide (MNXM168892; sabiorkM:28823)
- H2O (WATER; mnx:WATER), H2O, charge 0, SMILES [H]O[H]
EC numbers: 4.2.3

The same reaction in each source database:
- SABIO-RK 15532: H2O + Phosphopeptide = Phosphate + Peptide
